SynGO synapse annotation of Iqsec3
GO-CAM causal activity model. Organism: Mus musculus.
Rationale: SynArfGEF/BRAG3/IQSEC3 localizes to postsynaptic specializations of symmetrical, inhibitory synapses. Immunohistochemical analysis of the mouse forebrain, cerebellum, and spinal cord revealed that IQSEC3 colocalizes with gephrin, a component of inhibitory postsynaptic specializations (Fig. 1e-g, o-q; s-u; Fig.4b-d, k-n), but not with PSD-95, a component of the postsynaptic density of asymmetric, excitatory synapses (Fig.1h-i). Further, IQSEC3 immunoreactivity colocalizes with the staining pattern of GABAARs (Fig.4e-g) and GlyRs (Fig.4k-n), but not of GluA2Rs (Fig.h-j). Pre-embedding immuno-EM confirmed the presence of IQSEC3-immunoreactivity at postsynaptic specializations of symmetrical synapses (Fig.5). Antibodies (rabbit and guinea pig) were generated in this study using a GST-IQSEC3 fusion protein and specificity was tested by Western Blot (Fig.2) and for IHC by pre-absorption of the antigen (Fig.3b).. Experimental description: Under deep anesthesia with diethyl ether, C57BL/6N male mice at postnatal 10-12 weeks transcardially fixed with 4% paraformaldehyde
Gene products: Iqsec3

Annotated activities:
1. activity of Iqsec3 [PMID 21198641]
   occurs in: postsynaptic specialization of symmetric synapse (part of GABA-ergic synapse (part of cerebellum)) [PMID 21198641]

2. activity of Iqsec3 [PMID 21198641]
   occurs in: postsynaptic specialization of symmetric synapse (part of GABA-ergic synapse (part of hippocampal formation)) [PMID 21198641]

3. activity of Iqsec3 [PMID 21198641]
   occurs in: postsynaptic specialization of symmetric synapse (part of glycinergic synapse (part of spinal cord)) [PMID 21198641]